A drug group

This drug group is Udifitimod.
KEGG drug group DG03227

## Members
D12376  Udifitimod (USAN)
D12377  Udifitimod hydrochloride (USAN)
